A drug group

Class
- Musculo-skeletal system agent
- DG02029  Muscle relaxant

The drug group described above: Centrally acting muscle relaxant
KEGG drug group DG01974

Members
- Carbamate muscle relaxant
- D01824  Phenprobamate (JAN/INN)
- D00768  Carisoprodol (JAN/USP/INN)  <US>
- D00402  Methocarbamol (JAN/USP/INN)  <JP/US>
- D07274  Styramate (INN)
- D07275  Febarbamate (INN)
- D00770  Chlorphenesin carbamate (JP19/USAN)  <JP>
- D04777  Lorbamate (USAN/INN)
- D00268  Chlormezanone (JAN/INN)
- D00771  Chlorzoxazone (JAN/USP/INN)  <US>
- Orphenadrine
- D08305  Orphenadrine (INN)
- D00774  Orphenadrine citrate (USP)  <US>
- D02599  Orphenadrine hydrochloride
- D00241  Baclofen (JP19/USP/INN)  <JP/US>
- Tizanidine
- D08611  Tizanidine (INN)
- D00776  Tizanidine hydrochloride (JP19/USP)  <JP/US>
- Pridinol
- D08418  Pridinol (INN)
- D02064  Pridinol mesilate (JAN)  <JP>
- D08419  Pridinol hydrochloride
- Tolperisone
- D08617  Tolperisone (INN)
- D01507  Tolperisone hydrochloride (JP19)
- D07276  Thiocolchicoside (INN)
- D02595  Mephenesin (INN)
- D07277  Tetrazepam (INN)
- Cyclobenzaprine
- D07758  Cyclobenzaprine (INN)
- D00772  Cyclobenzaprine hydrochloride (USP)  <US>
- Eperisone
- D07898  Eperisone (INN)
- D01671  Eperisone hydrochloride (JP19)  <JP>
- Fenyramidol
- D07953  Fenyramidol (INN)
- D00755  Phenyramidol hydrochloride (USAN)
- D01638  Afloqualone (JP19/INN)  <JP>
